Transport systems of one family in the Transporter Classification Database (Putative transport proteins).

Copper homeostasis protein, CutC of 273 aas and 0 TMSs (Kunjunni et al. 2015). CutC may play a role in intracellular copper trafficking (Li et al. 2005). Copper induced damage to cells upon hcutC silencing induces apoptosis and provides evidence for the role of hCutC protein in intracellular copper homeostasis (Kunjunni et al. 2016).
Example: CutC of Homo sapiens
Substrates: copper(2+), copper(2+)
Protein: CUTC (Q9NTM9) - Copper homeostasis protein cutC homolog - Homo sapiens (Human) - Cytoplasm
Structures: 3IWP

Copper homeostasis portein, CutC of 248 aas (Gupta et al. 1995).
Example: CutC of E. coli
Substrates: copper(2+)
Protein: cutC (P67826) - PF03932 family protein CutC - Escherichia coli (strain K12) - Cytoplasm

CutC of 209 aas. Responds transcriptionally to copper and participates in the control of intracellular copper homeostasis (Latorre et al. 2011).
Example: CutC of Enterococcus faecalis
Substrates: copper(2+)
Protein: F2MU33 - Copper homeostasis protein CutC - Enterococcus faecalis (strain ATCC 47077 / OG1RF)

Together, these records describe The Cut Copper Homeostasis (Cut) Family (TC 9.B.158).